Enzyme class EC 3.4.18.-: Hydrolases > Acting on peptide bonds (peptidases) > Cysteine-type carboxypeptidases

Members:

- EC 3.4.18.1: cathepsin X. Release of C-terminal amino acid residues with broad specificity, but lacks action on C-terminal proline. Shows weak endopeptidase activity
